Ligand: fenofibric acid
Type: synthetic organic

Targets:
- ClC-1 [CLCN1] (channel blocker, non-selective; human)
- fatty acid binding protein 1 [Fabp1] (inhibitor, inhibition; pKi 6.5; rat; PMID 18533710)